Pathway figure: Two proposed mechanisms for the MEsP formation catalyzed by DXR
Paper: The MEP pathway: Promising drug targets in the fight against tuberculosis. Xu Wang, et al. ACS Infect Dis. ;4(3):278-290. PMC6997954, Figure 5
